Syn1 (MGI:MGI:98460)
Organism: Mus musculus
Type: Gene Ontology causal activity model

Annotated activities:
- Syn1 has identical protein binding; input Syn1 [physical interaction: PMID 15071120]
- Syn1 acts causally upstream of or within neurotransmitter secretion (occurs in hippocampus; occurs in CNS neuron (sensu Vertebrata)) [genetic interaction: PMID 7777057]
- Syn1 acts causally upstream of or within neurotransmitter secretion (occurs in occipital cortex; occurs in CNS neuron (sensu Vertebrata)) [genetic interaction: PMID 7777057]
- Syn1 has protein binding; input Prnp [physical interaction: PMID 11571277]
Other statements:
- CNS neuron (sensu Vertebrata)
- Syn1 (located in axon) [direct assay: PMID 15255972]
- Syn1 (located in postsynaptic density) [direct assay: PMID 17114649]
- Syn1 (located in presynapse) [direct assay: PMID 27759003]
- Syn1 (located in presynaptic active zone (part of neuron)) [direct assay: PMID 16621800]
- Syn1 (located in presynaptic active zone) [sequence orthology: PMID 21119615]
- Syn1 (located in synapse (part of CNS neuron (sensu Vertebrata); part of hippocampus)) [direct assay: PMID 16818724]
- Syn1 (located in synapse) [direct assay: PMID 15071120]
- Syn1 (located in synaptic vesicle membrane) [direct assay: PMID 15071120]
- Syn1 (located in synaptonemal complex) [direct assay: PMID 14736746]
- neurotransmitter secretion (occurs in hippocampus) [mutant phenotype: PMID 7777057]
- neurotransmitter secretion (occurs in occipital cortex) [mutant phenotype: PMID 7777057]